MNXR112371: L-idonate:NADP+ 2-oxidoreductase

Reaction: L-idonate (MNXM1565) + NADP(+) (MNXM5) = H(+) (MNXM1) + 2-dehydro-L-idonate (MNXM2177) + NADPH (MNXM738702)
Mass and charge balanced.
Compounds:
- L-idonate (MNXM1565; chebi:17796), C6H11O7, charge -1, SMILES O=C([O-])[C@H](O)[C@@H](O)[C@H](O)[C@@H](O)CO
- NADP(+) (MNXM5; chebi:58349), C21H25N7O17P3, charge -3, SMILES NC(=O)C1=CC=C[N+]([C@@H]2O[C@H](COP(=O)([O-])OP(=O)([O-])OC[C@H]3O[C@@H](N4C=NC5=C4N=CN=C5N)[C@H](OP(=O)([O-])[O-])[C@@H]3O)[C@@H](O)[C@H]2O)=C1
- H(+) (MNXM1; mnx:PROTON), H, charge 1, SMILES [H+]
- 2-dehydro-L-idonate (MNXM2177; chebi:36602), C6H9O7, charge -1, SMILES O=C([O-])C(=O)[C@@H](O)[C@H](O)[C@@H](O)CO
- NADPH (MNXM738702; chebi:57783), C21H26N7O17P3, charge -4, SMILES NC(=O)C1=CN([C@@H]2O[C@H](COP(=O)([O-])OP(=O)([O-])OC[C@H]3O[C@@H](N4C=NC5=C4N=CN=C5N)[C@H](OP(=O)([O-])[O-])[C@@H]3O)[C@@H](O)[C@H]2O)C=CC1
EC numbers: 1.1.1; 1.1.1.215 (gluconate 2-dehydrogenase)

The same reaction in each source database:
- KEGG R08880 (L-idonate:NADP+ 2-oxidoreductase): L-Idonate + NADP+ <=> 2-Dehydro-L-idonate + NADPH + H+
- MetaCyc RXN0-7021 (L-idonate 2-dehydrogenase): L-idonate + NADP+ <= 2-keto-L-gulonate + NADPH + H+
- Rhea 29839: L-idonate + NADP(+) = 2-dehydro-L-idonate + NADPH + H(+)
- ModelSEED rxn14148 (L-idonate:NADP+ 2-oxidoreductase): NADP + L-Idonate = NADPH + H+ + L-Sorbosonate
